Pathway figure: Biosynthetic pathway of A2E
Paper: Experimental Approaches to the Study of A2E, a Bisretinoid Lipofuscin Chromophore of Retinal Pigment Epithelium. Janet R. Sparrow, et al. Methods Mol Biol. ;652:315-327. PMC3099590, F2

Caption: Biosynthetic pathway of A2E. All-trans-retinal generated by light-mediated isomerization of 11-cis-retinal reacts with phosphatidylethanolamine (PE) to generate the Schiff base adduct N-retinylidene-phosphatidylethanolamine (NRPE). After [1,6]-proton tautomerization, reaction with a second molecule of all-trans-retinal and 6π-electrocyclization, a phosphatidyl-dihydropyridinium bisretinoid (dihydropyridinium-A2PE) is formed. Dihydropyridinium-A2PE would undergo a 1,3-H shift and hydrogen atom elimination to give rise to A2-DHP-PE or eliminate two hydrogens to form A2PE, a phosphatidyl-pyridinium bisretinoid. Following aromatic autooxidation, A2PE is generated. Hydrolysis of the phosphate ester of A2PE by phospholipase D yields A2PE. Under room light, A2E and isoA2E reach photoequilibrium at a ratio of 4:1.
